Candidate Drosophila melanogaster genes, from OCR of the figure and alias matching: InR, Tsc1, Pten, Rheb, Akt, tor, mTor, S6k
Candidate Homo sapiens genes, from OCR of the figure and alias matching: TSC1, PTEN, RHEB, TSC2

Caption: Two models relating Akt and Tsc2 in cell growth control in Drosophila. (A) In the linear model, insulin signaling activates Akt, which phosphorylates and inactivates the Tsc1–Tsc2 complex. Inactivation of the Tsc1–Tsc2 complex by Akt in turn promotes cell growth through Rheb, TOR, and S6K/4E-BP. This model suggests that signals from Akt to S6K/4E-BP are all transduced through Tsc1–Tsc2 and TOR. (B) In the parallel model, the nutrient-sensitive TOR pathway converges with the canonical insulin pathway to regulate translation regulators in cell growth such as S6K and 4E-BP. This model suggests that TOR and the insulin/Akt pathways provide parallel inputs in cell growth control.
Paper: Tsc2 is not a critical target of Akt during normal Drosophila development. Jixin Dong, et al. Genes Dev. 2004 Oct 15;18(20):2479-2484. PMC529535, F1
Pathway figure: Two models relating Akt and Tsc2 in cell growth control in Drosophila
